Tsacc (MGI:MGI:1924177)
Organism: Mus musculus
Type: Gene Ontology causal activity model

Annotated activities:
- Tsacc has Hsp70 protein binding [sequence orthology: GO_REF:0000008]
- Tsacc acts causally upstream of or within positive regulation of protein kinase activity [sequence orthology: GO_REF:0000008]
- Tsacc has protein kinase binding [sequence orthology: GO_REF:0000008]
- Tsacc has protein kinase inhibitor activity [sequence orthology: GO_REF:0000008]
Other statements:
- Tsacc (located in cytoplasm (part of testis; part of spermatid)) [direct assay: PMID 20829357]